# TMEM132A
Organism: Homo sapiens
Identifier: Q24JP5
Protein name: Transmembrane protein 132A

Regulation collected from pathway and interaction resources:
CHL1 (Neural cell adhesion molecule L1-like protein) acts on TMEM132A [Cellinker; PMID 32589946]
GSK3B (Glycogen synthase kinase-3 beta) acts on TMEM132A [HPRD, PhosphoPoint; PMID 11524435]
MCAM (Cell surface glycoprotein MUC18) acts on TMEM132A [Cellinker; PMID 32589946]
Transcription factors without a cited paper, each regulates transcription of TMEM132A: E2F1 [PAZAR, RegNetwork, TRED, DoRothEA confidence A]
Binding partners, no direction known: MEGF10 [HPRD, SPIKE; PMID 12421765, 17145710]

Intercellular roles and location: adhesion, cell adhesion, cell surface, intracellular, plasma membrane, plasma membrane transmembrane, transmembrane, transmembrane predicted